Reaction: ATP + D-Galactose <-> ADP + alpha-D-Galactose 1-phosphate (SABIO-RK)

Escherichia coli: galactokinase (EC 2.7.1.6).
  - ATP + D-Galactose => alpha-D-Galactose 1-phosphate + ADP; pH 7.5, 37 °C; concentration(unknown compound) 1.5e-05 M, concentration(D-Galactose) 0.001 to 0.008 M, Vmax 2.567e-05 ± 9e-06 M s^-1, concentration(ATP) 0.014 M, Km(D-Galactose) 0.00209 ± 0.00048 M
Escherichia coli: galactokinase (EC 2.7.1.6). Source: Structure-based engineering of E. coli galactokinase as a first step toward in vivo glycorandomization (PMID 15975511).
  - D-Galactose + ATP => alpha-D-Galactose 1-phosphate + ADP
  values for wildtype, pH 7.5, 37.0 °C: Km(D-Galactose) 0.00209 M
  values for mutant M173L, pH 7.5, 37.0 °C: Km(D-Galactose) 0.00587 M
  values for mutant Y371H, pH 7.5, 37.0 °C: Km(D-Galactose) 0.00562 M
  values for mutant M173L-Y371H, pH 7.5, 37.0 °C: Km(D-Galactose) 0.00459 M
Escherichia coli: galactokinase (EC 2.7.1.6), galK (P0A6T3). Source: Studies on the substrate specificity of Escherichia coli galactokinase (PMID 12816414).
  - ATP + D-Galactose => alpha-D-Galactose 1-phosphate + ADP; rate law Michaelis-Menten; recombinant; pH 7.5, 30 °C; concentration(ATP) 0.01 M, Vmax 2.75e-05 mol s^-1 g^-1, concentration(unknown compound) 5.6e-06 M, concentration(D-Galactose) 0.001 to 0.006 M, Km(D-Galactose) 0.0021 M
  - D-Galactose + ATP => alpha-D-Galactose 1-phosphate + ADP; rate law Michaelis-Menten; recombinant; pH 7.5, 30 °C; Km(ATP) 0.0025 M, concentration(unknown compound) 5.6e-06 M, concentration(D-Galactose) 0.01 M, Vmax 2.75e-05 mol s^-1 g^-1, concentration(ATP) 0.0005 to 0.01 M
Homo sapiens: galactokinase (EC 2.7.1.6).
  - ATP + D-Galactose => ADP + alpha-D-Galactose 1-phosphate; rate law Michaelis-Menten; recombinant; pH 8, 37 °C; kcat/Km(D-Galactose) 8900 ± 2900 M^-1 s^-1, kcat 8.7 ± 0.5 s^-1, concentration(D-Galactose) 0 to 0.002 M, Km(D-Galactose) 0.00097 ± 0.00022 M
  - ATP + D-Galactose => alpha-D-Galactose 1-phosphate + ADP; rate law Michaelis-Menten; recombinant; pH 8, 37 °C; concentration(ATP) 0 to 8e-05 M, kcat 8.7 ± 0.5 s^-1, Km(ATP) 3.4e-05 ± 4e-06 M, kcat/Km(ATP) 2.6e+05 ± 4e+04 M^-1 s^-1
Homo sapiens: galactokinase (EC 2.7.1.6), GALK1 (P51570). Source: Functional analysis of disease-causing mutations in human galactokinase (PMID 12694189).
  - D-Galactose + ATP => ADP + alpha-D-Galactose 1-phosphate; rate law Michaelis-Menten; recombinant; pH 8, 37 °C; concentration(D-Galactose) 0 to 0.002 M, concentration(unknown compound) 3.2e-08 to 6.7e-08 M, Km(D-Galactose) 0.00097 ± 0.00022 M, kcat/Km(D-Galactose) 8900 ± 2900 M^-1 s^-1, kcat 8.7 ± 5 s^-1
  - ATP + D-Galactose => ADP + alpha-D-Galactose 1-phosphate
  - D-Galactose + ATP => ADP + alpha-D-Galactose 1-phosphate
  - ATP + D-Galactose => alpha-D-Galactose 1-phosphate + ADP
  - D-Galactose + ATP => alpha-D-Galactose 1-phosphate + ADP; rate law Michaelis-Menten; recombinant; pH 8, 37 °C; kcat 8.7 ± 5 s^-1, kcat/Km(ATP) 2.6e+05 ± 4e+04 M^-1 s^-1, concentration(unknown compound) 3.2e-08 to 6.7e-08 M, Km(ATP) 3.4e-05 ± 4e-06 M, concentration(ATP) 0 to 8e-05 M
Homo sapiens: galactokinase (EC 2.7.1.6), GALK1 (P51570). Source: Biochemical characterization of two GALK1 mutations in patients with galactokinase deficiency (PMID 15024738).
  - D-Galactose + ATP => alpha-D-Galactose 1-phosphate + ADP
  - ATP + D-Galactose => alpha-D-Galactose 1-phosphate + ADP; recombinant; pH 8; specific enz. activity 1.087e-05 katal g^-1, Km(D-Galactose) 0.000436 M
Rattus norvegicus: galactokinase (EC 2.7.1.6). Source: MAMMALIAN GALACTOKINASE. DEVELOPMENTAL AND ADAPTIVE CHARACTERISTICS IN THE RAT LIVER (PMID 14304841).
  - ATP + D-Galactose => ADP + alpha-D-Galactose 1-phosphate; tissue liver; rate law Michaelis-Menten; pH 7.1, 37 °C; Km(D-Galactose) 0.00015 M, Vmax 1.2e-06 mol g^-1, concentration(D-Galactose) 0 to 0.0004 M, concentration(ATP) 0.006 M, concentration(unknown compound) 0.5 mg/ml
  - D-Galactose + ATP => ADP + alpha-D-Galactose 1-phosphate; tissue liver; rate law Michaelis-Menten; pH 7.1, 37 °C; concentration(unknown compound) 0.5 mg/ml, concentration(ATP) 0.006 M, Vmax 6.7e-06 mol g^-1, concentration(D-Galactose) 0 to 0.0004 M, Km(D-Galactose) 0.00065 M
  - D-Galactose + ATP => alpha-D-Galactose 1-phosphate + ADP; tissue liver; rate law Michaelis-Menten; pH 7.1, 37 °C; concentration(unknown compound) 0.5 mg/ml, Vmax 6.4e-06 mol g^-1, Km(D-Galactose) 0.00091 M, concentration(D-Galactose) 0 to 0.0004 M, concentration(ATP) 0.006 M
  - D-Galactose + ATP => alpha-D-Galactose 1-phosphate + ADP; tissue liver; rate law Michaelis-Menten; pH 7.1, 37 °C; Km(ATP) 0.00012 M, concentration(unknown compound) 0.5 mg/ml, concentration(ATP) 0 to 0.006 M, concentration(D-Galactose) 0.0004 M, Vmax 1.2e-06 mol g^-1
  - D-Galactose + ATP => ADP + alpha-D-Galactose 1-phosphate; tissue liver; rate law Uncompetitive product inhibition; pH 7.1, 37 °C; concentration(alpha-D-Galactose 1-phosphate) 0.001 to 0.005 M, Km(D-Galactose) 8e-05 M, concentration(D-Galactose) 0 to 0.0004 M, concentration(ATP) 0.006 M, concentration(unknown compound) 0.5 mg/ml
Vicia faba: galactokinase (EC 2.7.1.6). Source: Galactokinase of Vicia faba seeds (PMID 6617655).
  - ATP + D-Galactose => ADP + alpha-D-Galactose 1-phosphate; tissue seed; rate law Michaelis-Menten; pH 7.3, 25 °C; Vmax 5.35e-05 mol s^-1 g^-1, concentration(ATP) 0.0025 M, Km(D-Galactose) 0.0005 M, concentration(D-Galactose) 0.0001 to 0.01 M
  - D-Galactose + ATP => alpha-D-Galactose 1-phosphate + ADP; tissue seed; rate law Michaelis-Menten; pH 7.3, 25 °C; concentration(D-Galactose) 0.001 M, Km(D-Galactose) 0.0015 M, Vmax 4.683e-05 mol s^-1 g^-1, concentration(ATP) 0.0001 to 0.005 M
  - ATP + D-Galactose => alpha-D-Galactose 1-phosphate + ADP; tissue seed; rate law Competitive product inhibition; pH 7.3, 25 °C; concentration(D-Galactose) 0.0001 to 0.01 M, Ki(alpha-D-Galactose 1-phosphate) 0.0035 M, concentration(ATP) 0.0025 M
  - ATP + D-Galactose => alpha-D-Galactose 1-phosphate + ADP; tissue seed; rate law Noncompetitive product inhibition; pH 7.3, 25 °C; concentration(ATP) 0.0025 M, Ki(ADP) 0.0085 M, concentration(D-Galactose) 0.0001 to 0.01 M
  - D-Galactose + ATP => ADP + alpha-D-Galactose 1-phosphate; tissue seed; rate law Noncompetitive product inhibition; pH 7.3, 25 °C; concentration(ATP) 0.0001 to 0.005 M, Ki(ADP) 0.0048 M, concentration(D-Galactose) 0.001 M